A KEGG ortholog group

[Pathways]
  Ribosome (map03010)
  Coronavirus disease - COVID-19 (map05171)

[Functional classification]
  KEGG Orthology (KO) > Brite Hierarchies > Protein families: genetic information processing > Ribosome
  Ribosome > Ribosomal proteins > Eukaryotes > Large subunit
  Ribosomal proteins [br01610.html] > Ribosomal proteins in prokaryotes and eukaryotes

The ortholog described above: large subunit ribosomal protein L38e
KEGG ortholog K02923
Symbol: RP-L38e, RPL38

[Genes in model organisms]
  Homo sapiens (human): RPL38
  Mus musculus (house mouse): Rpl38
  Drosophila melanogaster (fruit fly): RpL38
  Caenorhabditis elegans (nematode): rpl-38
  Saccharomyces cerevisiae (budding yeast): RPL38
  Arabidopsis thaliana (thale cress): AT2G43460, AT3G59540
  Rattus norvegicus (rat): Rpl38l2, Rpl38l1, Rpl38l3, Rpl38l4, Rpl38-ps9, Rpl38l5, Rpl38, Rpl38-ps8, Rpl38l6
  Danio rerio (zebrafish): rpl38
  Schizosaccharomyces pombe (fission yeast): rpl3801, rpl3802
  Oryza sativa japonica (Japanese rice): 4339261, 4343529, 4350406

[Cross-references]
  GO: 0022625

[References]
  Marygold SJ et al. Genetic analysis of RpL38 and RpL5, two minute genes located in the centric heterochromatin of chromosome 2 of Drosophila melanogaster. Genetics 169:683-95 (2005) doi:10.1534/genetics.104.034124
  Odintsova TI et al. Characterization and analysis of posttranslational modifications of the human large cytoplasmic ribosomal subunit proteins by mass spectrometry and Edman sequencing. J Protein Chem 22:249-58 (2003) doi:10.1023/a:1025068419698
